Putative L-galactonate oxidoreductase (yjjN, b4358, UniProt P39400)

Organism: Escherichia coli K-12 MG1655
EC: 1.1.1.414
General function: Involved in zinc ion binding
Specific function: Putative L-galactonate oxidoreductase that is required for growth on L-galactonate as the sole carbon source

Reactions:
L-Galactonate + NAD => Hydrogen ion + D-tagaturonate + NADH

Pathways:
hexuronide and hexuronate degradation (PW000834)

Metabolites:
5-Keto-D-gluconate; D-Galactonate; D-Tagaturonate; Hydrogen ion; L-Galactonate; NAD; NADH

Gene Ontology:
Function: binding; catalytic activity; cation binding; ion binding; metal ion binding; oxidoreductase activity; transition metal ion binding; zinc ion binding
Process: metabolic process; oxidation reduction

References:
PMID 9278503, PMID 7610040, PMID 16738553, PMID 17088549